One subsystem of sintGEM, a genome-scale metabolic model of Sungouiella intermedia: 568 reactions and 35 genes (part 1 of 5).

1. ethanolamine kinase, EC 2.7.1.32, 2.7.1.82
   ATP + ethanolamine → ADP + H+ + O-phosphoethanolamine  (cytoplasm)
   Genes: YLR133W [Seq_479] or Seq_1221
   Evidence: PMID 9506987

2. phosphoethanolamine cytidyltransferase, EC 2.7.7.14
   CTP + H+ + O-phosphoethanolamine → CDP-ethanolamine + diphosphate  (cytoplasm)
   Genes: YGR007W [Seq_4521]

3. glycerol-3-phosphate dehydrogenase (NAD), EC 1.1.1.8
   dihydroxyacetone phosphate + H+ + NADH → glycerol 3-phosphate + NAD  (cytoplasm)
   Genes: YOL059W [Seq_3266] or YOL059W [Seq_80]
   Evidence: PMID 8196651

4. glycerophosphodiester phosphodiesterase (glycerophosphocholine), EC 3.1.4.46
   H2O + sn-glycero-3-phosphocholine → choline + glycerol 3-phosphate + H+  (cytoplasm)
   Genes: YPL110C [Seq_1080] or YPL110C [Seq_4436]
   Evidence: PMID 16141200

5. choline kinase, EC 2.7.1.32
   ATP + choline → ADP + choline phosphate + H+  (cytoplasm)
   Genes: YLR133W [Seq_479]
   Evidence: PMID 10329685

6. choline phosphate cytididyltransferase, EC 2.7.7.15
   choline phosphate + CTP + H+ → CDP-choline + diphosphate  (cytoplasm)
   Genes: YGR202C [Seq_331]

7. glycerol-3-phosphate acyltransferase (16:0), ER membrane, EC 2.3.1.15, 2.3.1.42
   palmitoyl-CoA + glycerol 3-phosphate → CoA + 1-acyl-sn-glycerol 3-phosphate (16:0)  (endoplasmic reticulum membrane)
   Genes: YBL011W [Seq_3336] or YBL011W [Seq_4643]
   Evidence: PMID 22345606

8. 1-acyl-sn-glycerol-3-phosphate acyltransferase (1-16:0, 2-18:1), ER membrane, EC 2.3.1.23, 2.3.1.51
   oleoyl-CoA + 1-acyl-sn-glycerol 3-phosphate (16:0) → CoA + phosphatidate (1-16:0, 2-18:1)  (endoplasmic reticulum membrane)
   Genes: YDL052C [Seq_465]
   Evidence: PMID 22345606

9. PA phosphatase (1-16:0, 2-18:1), ER membrane, EC 3.1.3.4
   H2O + phosphatidate (1-16:0, 2-18:1) → phosphate + diglyceride (1-16:0, 2-18:1)  (endoplasmic reticulum membrane)
   Genes: YMR165C [Seq_291]
   Evidence: PMID 22345606

10. DAG kinase (1-16:0, 2-18:1), ER membrane, EC 2.7.1.174
   diglyceride (1-16:0, 2-18:1) + CTP → H+ + phosphatidate (1-16:0, 2-18:1) + CDP  (endoplasmic reticulum membrane)
   Genes: YOR311C [Seq_4617]
   Evidence: PMID 22345606

11. CDP-diacylglycerol synthase (1-16:0, 2-18:1), ER membrane, EC 2.7.7.41
   H+ + phosphatidate (1-16:0, 2-18:1) + CTP ⇌ diphosphate + CDP-diacylglycerol (1-16:0, 2-18:1)  (endoplasmic reticulum membrane)
   Genes: YBR029C [Seq_2170]
   Evidence: PMID 22345606

12. PS synthase (1-16:0, 2-18:1), ER membrane, EC 2.7.8.8
   CDP-diacylglycerol (1-16:0, 2-18:1) + L-serine → H+ + CMP + phosphatidyl-L-serine (1-16:0, 2-18:1)  (endoplasmic reticulum membrane)
   Genes: YER026C [Seq_3269]
   Evidence: PMID 22345606

13. PI synthase (1-16:0, 2-18:1), ER membrane, EC 2.7.8.11
   CDP-diacylglycerol (1-16:0, 2-18:1) + myo-inositol → H+ + CMP + 1-phosphatidyl-1D-myo-inositol (1-16:0, 2-18:1)  (endoplasmic reticulum membrane)
   Genes: YPR113W [Seq_5358]
   Evidence: PMID 22345606

14. ethanolaminephosphotransferase (1-16:0, 2-18:1), ER membrane, EC 2.7.8.1, 2.7.8.2
   diglyceride (1-16:0, 2-18:1) + CDP-ethanolamine → H+ + CMP + phosphatidylethanolamine (1-16:0, 2-18:1)  (endoplasmic reticulum membrane)
   Genes: YNL130C [Seq_936]
   Evidence: PMID 22345606

15. PE methyltransferase (1-16:0, 2-18:1), ER membrane, EC 2.1.1.17, 2.1.1.71
   S-adenosyl-L-methionine + phosphatidylethanolamine (1-16:0, 2-18:1) → H+ + S-adenosyl-L-homocysteine + phosphatidyl-N-methylethanolamine (1-16:0, 2-18:1)  (endoplasmic reticulum membrane)
   Genes: YGR157W [Seq_1775] or YJR073C [Seq_2713]
   Evidence: PMID 22345606

16. phosphatidyl-N-methylethanolamine methyltransferase (1-16:0, 2-18:1), ER membrane, EC 2.1.1.17, 2.1.1.71
   S-adenosyl-L-methionine + phosphatidyl-N-methylethanolamine (1-16:0, 2-18:1) → H+ + S-adenosyl-L-homocysteine + phosphatidyl-N,N-dimethylethanolamine (1-16:0, 2-18:1)  (endoplasmic reticulum membrane)
   Genes: YJR073C [Seq_2713]
   Evidence: PMID 22345606

17. phosphatidyl-N,N-dimethylethanolamine methyltransferase (1-16:0, 2-18:1), ER membrane, EC 2.1.1.17, 2.1.1.71
   S-adenosyl-L-methionine + phosphatidyl-N,N-dimethylethanolamine (1-16:0, 2-18:1) → H+ + S-adenosyl-L-homocysteine + phosphatidylcholine (1-16:0, 2-18:1)  (endoplasmic reticulum membrane)
   Genes: YJR073C [Seq_2713]
   Evidence: PMID 22345606

18. PC phospholipase B (1-16:0, 2-18:1), ER membrane, EC 3.1.1.5
   H2O + phosphatidylcholine (1-16:0, 2-18:1) → H+ + oleate + 1-acylglycerophosphocholine (16:0)  (endoplasmic reticulum membrane)
   Genes: YML059C [Seq_1451]
   Evidence: PMID 22345606

19. LPC phospholipase B (16:0), ER membrane, EC 3.1.1.5
   H2O + 1-acylglycerophosphocholine (16:0) → H+ + palmitate + sn-glycero-3-phosphocholine  (endoplasmic reticulum membrane)
   Genes: YML059C [Seq_1451]
   Evidence: PMID 22345606

20. cholinephosphotransferase (1-16:0, 2-18:1), ER membrane, EC 2.7.8.1, 2.7.8.2
   diglyceride (1-16:0, 2-18:1) + CDP-choline → H+ + CMP + phosphatidylcholine (1-16:0, 2-18:1)  (endoplasmic reticulum membrane)
   Genes: YNL130C [Seq_936]
   Evidence: PMID 22345606

21. glycerol-3-phosphate acyltransferase (16:1), ER membrane, EC 2.3.1.15, 2.3.1.42
   palmitoleoyl-CoA(4-) + glycerol 3-phosphate → CoA + 1-acyl-sn-glycerol 3-phosphate (16:1)  (endoplasmic reticulum membrane)
   Genes: YBL011W [Seq_3336] or YBL011W [Seq_4643]
   Evidence: PMID 22345606

22. 1-acyl-sn-glycerol-3-phosphate acyltransferase (1-16:1, 2-18:1), ER membrane, EC 2.3.1.23, 2.3.1.51
   oleoyl-CoA + 1-acyl-sn-glycerol 3-phosphate (16:1) → CoA + phosphatidate (1-16:1, 2-18:1)  (endoplasmic reticulum membrane)
   Genes: YDL052C [Seq_465]
   Evidence: PMID 22345606

23. PA phosphatase (1-16:1, 2-18:1), ER membrane, EC 3.1.3.4
   H2O + phosphatidate (1-16:1, 2-18:1) → phosphate + diglyceride (1-16:1, 2-18:1)  (endoplasmic reticulum membrane)
   Genes: YMR165C [Seq_291]
   Evidence: PMID 22345606

24. DAG kinase (1-16:1, 2-18:1), ER membrane, EC 2.7.1.174
   diglyceride (1-16:1, 2-18:1) + CTP → H+ + phosphatidate (1-16:1, 2-18:1) + CDP  (endoplasmic reticulum membrane)
   Genes: YOR311C [Seq_4617]
   Evidence: PMID 22345606

25. CDP-diacylglycerol synthase (1-16:1, 2-18:1), ER membrane, EC 2.7.7.41
   H+ + phosphatidate (1-16:1, 2-18:1) + CTP ⇌ diphosphate + CDP-diacylglycerol (1-16:1, 2-18:1)  (endoplasmic reticulum membrane)
   Genes: YBR029C [Seq_2170]
   Evidence: PMID 22345606

26. PS synthase (1-16:1, 2-18:1), ER membrane, EC 2.7.8.8
   CDP-diacylglycerol (1-16:1, 2-18:1) + L-serine → H+ + CMP + phosphatidyl-L-serine (1-16:1, 2-18:1)  (endoplasmic reticulum membrane)
   Genes: YER026C [Seq_3269]
   Evidence: PMID 22345606

27. PI synthase (1-16:1, 2-18:1), ER membrane, EC 2.7.8.11
   CDP-diacylglycerol (1-16:1, 2-18:1) + myo-inositol → H+ + CMP + 1-phosphatidyl-1D-myo-inositol (1-16:1, 2-18:1)  (endoplasmic reticulum membrane)
   Genes: YPR113W [Seq_5358]
   Evidence: PMID 22345606

28. ethanolaminephosphotransferase (1-16:1, 2-18:1), ER membrane, EC 2.7.8.1, 2.7.8.2
   diglyceride (1-16:1, 2-18:1) + CDP-ethanolamine → H+ + CMP + phosphatidylethanolamine (1-16:1, 2-18:1)  (endoplasmic reticulum membrane)
   Genes: YNL130C [Seq_936]
   Evidence: PMID 22345606

29. PE methyltransferase (1-16:1, 2-18:1), ER membrane, EC 2.1.1.17, 2.1.1.71
   S-adenosyl-L-methionine + phosphatidylethanolamine (1-16:1, 2-18:1) → H+ + S-adenosyl-L-homocysteine + phosphatidyl-N-methylethanolamine (1-16:1, 2-18:1)  (endoplasmic reticulum membrane)
   Genes: YGR157W [Seq_1775] or YJR073C [Seq_2713]
   Evidence: PMID 22345606

30. phosphatidyl-N-methylethanolamine methyltransferase (1-16:1, 2-18:1), ER membrane, EC 2.1.1.17, 2.1.1.71
   S-adenosyl-L-methionine + phosphatidyl-N-methylethanolamine (1-16:1, 2-18:1) → H+ + S-adenosyl-L-homocysteine + phosphatidyl-N,N-dimethylethanolamine (1-16:1, 2-18:1)  (endoplasmic reticulum membrane)
   Genes: YJR073C [Seq_2713]
   Evidence: PMID 22345606

31. phosphatidyl-N,N-dimethylethanolamine methyltransferase (1-16:1, 2-18:1), ER membrane, EC 2.1.1.17, 2.1.1.71
   S-adenosyl-L-methionine + phosphatidyl-N,N-dimethylethanolamine (1-16:1, 2-18:1) → H+ + S-adenosyl-L-homocysteine + phosphatidylcholine (1-16:1, 2-18:1)  (endoplasmic reticulum membrane)
   Genes: YJR073C [Seq_2713]
   Evidence: PMID 22345606

32. PC phospholipase B (1-16:1, 2-18:1), ER membrane, EC 3.1.1.5
   H2O + phosphatidylcholine (1-16:1, 2-18:1) → H+ + oleate + 1-acylglycerophosphocholine (16:1)  (endoplasmic reticulum membrane)
   Genes: YML059C [Seq_1451]
   Evidence: PMID 22345606

33. LPC phospholipase B (16:1), ER membrane, EC 3.1.1.5
   H2O + 1-acylglycerophosphocholine (16:1) → H+ + palmitoleate + sn-glycero-3-phosphocholine  (endoplasmic reticulum membrane)
   Genes: YML059C [Seq_1451]
   Evidence: PMID 22345606

34. cholinephosphotransferase (1-16:1, 2-18:1), ER membrane, EC 2.7.8.1, 2.7.8.2
   diglyceride (1-16:1, 2-18:1) + CDP-choline → H+ + CMP + phosphatidylcholine (1-16:1, 2-18:1)  (endoplasmic reticulum membrane)
   Genes: YNL130C [Seq_936]
   Evidence: PMID 22345606

35. glycerol-3-phosphate acyltransferase (18:0), ER membrane, EC 2.3.1.15, 2.3.1.42
   stearoyl-CoA + glycerol 3-phosphate → CoA + 1-acyl-sn-glycerol 3-phosphate (18:0)  (endoplasmic reticulum membrane)
   Genes: YBL011W [Seq_3336] or YBL011W [Seq_4643]
   Evidence: PMID 22345606

36. 1-acyl-sn-glycerol-3-phosphate acyltransferase (1-18:0, 2-18:1), ER membrane, EC 2.3.1.23, 2.3.1.51
   oleoyl-CoA + 1-acyl-sn-glycerol 3-phosphate (18:0) → CoA + phosphatidate (1-18:0, 2-18:1)  (endoplasmic reticulum membrane)
   Genes: YDL052C [Seq_465]
   Evidence: PMID 22345606

37. PA phosphatase (1-18:0, 2-18:1), ER membrane, EC 3.1.3.4
   H2O + phosphatidate (1-18:0, 2-18:1) → phosphate + diglyceride (1-18:0, 2-18:1)  (endoplasmic reticulum membrane)
   Genes: YMR165C [Seq_291]
   Evidence: PMID 22345606

38. DAG kinase (1-18:0, 2-18:1), ER membrane, EC 2.7.1.174
   diglyceride (1-18:0, 2-18:1) + CTP → H+ + phosphatidate (1-18:0, 2-18:1) + CDP  (endoplasmic reticulum membrane)
   Genes: YOR311C [Seq_4617]
   Evidence: PMID 22345606

39. CDP-diacylglycerol synthase (1-18:0, 2-18:1), ER membrane, EC 2.7.7.41
   H+ + phosphatidate (1-18:0, 2-18:1) + CTP ⇌ diphosphate + CDP-diacylglycerol (1-18:0, 2-18:1)  (endoplasmic reticulum membrane)
   Genes: YBR029C [Seq_2170]
   Evidence: PMID 22345606

40. PS synthase (1-18:0, 2-18:1), ER membrane, EC 2.7.8.8
   CDP-diacylglycerol (1-18:0, 2-18:1) + L-serine → H+ + CMP + phosphatidyl-L-serine (1-18:0, 2-18:1)  (endoplasmic reticulum membrane)
   Genes: YER026C [Seq_3269]
   Evidence: PMID 22345606

41. PI synthase (1-18:0, 2-18:1), ER membrane, EC 2.7.8.11
   CDP-diacylglycerol (1-18:0, 2-18:1) + myo-inositol → H+ + CMP + 1-phosphatidyl-1D-myo-inositol (1-18:0, 2-18:1)  (endoplasmic reticulum membrane)
   Genes: YPR113W [Seq_5358]
   Evidence: PMID 22345606

42. ethanolaminephosphotransferase (1-18:0, 2-18:1), ER membrane, EC 2.7.8.1, 2.7.8.2
   diglyceride (1-18:0, 2-18:1) + CDP-ethanolamine → H+ + CMP + phosphatidylethanolamine (1-18:0, 2-18:1)  (endoplasmic reticulum membrane)
   Genes: YNL130C [Seq_936]
   Evidence: PMID 22345606

43. PE methyltransferase (1-18:0, 2-18:1), ER membrane, EC 2.1.1.17, 2.1.1.71
   S-adenosyl-L-methionine + phosphatidylethanolamine (1-18:0, 2-18:1) → H+ + S-adenosyl-L-homocysteine + phosphatidyl-N-methylethanolamine (1-18:0, 2-18:1)  (endoplasmic reticulum membrane)
   Genes: YGR157W [Seq_1775] or YJR073C [Seq_2713]
   Evidence: PMID 22345606

44. phosphatidyl-N-methylethanolamine methyltransferase (1-18:0, 2-18:1), ER membrane, EC 2.1.1.17, 2.1.1.71
   S-adenosyl-L-methionine + phosphatidyl-N-methylethanolamine (1-18:0, 2-18:1) → H+ + S-adenosyl-L-homocysteine + phosphatidyl-N,N-dimethylethanolamine (1-18:0, 2-18:1)  (endoplasmic reticulum membrane)
   Genes: YJR073C [Seq_2713]
   Evidence: PMID 22345606

45. phosphatidyl-N,N-dimethylethanolamine methyltransferase (1-18:0, 2-18:1), ER membrane, EC 2.1.1.17, 2.1.1.71
   S-adenosyl-L-methionine + phosphatidyl-N,N-dimethylethanolamine (1-18:0, 2-18:1) → H+ + S-adenosyl-L-homocysteine + phosphatidylcholine (1-18:0, 2-18:1)  (endoplasmic reticulum membrane)
   Genes: YJR073C [Seq_2713]
   Evidence: PMID 22345606

46. PC phospholipase B (1-18:0, 2-18:1), ER membrane, EC 3.1.1.5
   H2O + phosphatidylcholine (1-18:0, 2-18:1) → H+ + oleate + 1-acylglycerophosphocholine (18:0)  (endoplasmic reticulum membrane)
   Genes: YML059C [Seq_1451]
   Evidence: PMID 22345606

47. LPC phospholipase B (18:0), ER membrane, EC 3.1.1.5
   H2O + 1-acylglycerophosphocholine (18:0) → H+ + stearate + sn-glycero-3-phosphocholine  (endoplasmic reticulum membrane)
   Genes: YML059C [Seq_1451]
   Evidence: PMID 22345606

48. cholinephosphotransferase (1-18:0, 2-18:1), ER membrane, EC 2.7.8.1, 2.7.8.2
   diglyceride (1-18:0, 2-18:1) + CDP-choline → H+ + CMP + phosphatidylcholine (1-18:0, 2-18:1)  (endoplasmic reticulum membrane)
   Genes: YNL130C [Seq_936]
   Evidence: PMID 22345606

49. glycerol-3-phosphate acyltransferase (18:1), ER membrane, EC 2.3.1.15, 2.3.1.42
   oleoyl-CoA + glycerol 3-phosphate → CoA + 1-acyl-sn-glycerol 3-phosphate (18:1)  (endoplasmic reticulum membrane)
   Genes: YBL011W [Seq_3336] or YBL011W [Seq_4643]
   Evidence: PMID 22345606

50. 1-acyl-sn-glycerol-3-phosphate acyltransferase (1-18:1, 2-18:1), ER membrane, EC 2.3.1.23, 2.3.1.51
   oleoyl-CoA + 1-acyl-sn-glycerol 3-phosphate (18:1) → CoA + phosphatidate (1-18:1, 2-18:1)  (endoplasmic reticulum membrane)
   Genes: YDL052C [Seq_465]
   Evidence: PMID 22345606

51. PA phosphatase (1-18:1, 2-18:1), ER membrane, EC 3.1.3.4
   H2O + phosphatidate (1-18:1, 2-18:1) → phosphate + diglyceride (1-18:1, 2-18:1)  (endoplasmic reticulum membrane)
   Genes: YMR165C [Seq_291]
   Evidence: PMID 22345606

52. DAG kinase (1-18:1, 2-18:1), ER membrane, EC 2.7.1.174
   diglyceride (1-18:1, 2-18:1) + CTP → H+ + phosphatidate (1-18:1, 2-18:1) + CDP  (endoplasmic reticulum membrane)
   Genes: YOR311C [Seq_4617]
   Evidence: PMID 22345606

53. CDP-diacylglycerol synthase (1-18:1, 2-18:1), ER membrane, EC 2.7.7.41
   H+ + phosphatidate (1-18:1, 2-18:1) + CTP ⇌ diphosphate + CDP-diacylglycerol (1-18:1, 2-18:1)  (endoplasmic reticulum membrane)
   Genes: YBR029C [Seq_2170]
   Evidence: PMID 22345606

54. PS synthase (1-18:1, 2-18:1), ER membrane, EC 2.7.8.8
   CDP-diacylglycerol (1-18:1, 2-18:1) + L-serine → H+ + CMP + phosphatidyl-L-serine (1-18:1, 2-18:1)  (endoplasmic reticulum membrane)
   Genes: YER026C [Seq_3269]
   Evidence: PMID 22345606

55. PI synthase (1-18:1, 2-18:1), ER membrane, EC 2.7.8.11
   CDP-diacylglycerol (1-18:1, 2-18:1) + myo-inositol → H+ + CMP + 1-phosphatidyl-1D-myo-inositol (1-18:1, 2-18:1)  (endoplasmic reticulum membrane)
   Genes: YPR113W [Seq_5358]
   Evidence: PMID 22345606

56. ethanolaminephosphotransferase (1-18:1, 2-18:1), ER membrane, EC 2.7.8.1, 2.7.8.2
   diglyceride (1-18:1, 2-18:1) + CDP-ethanolamine → H+ + CMP + phosphatidylethanolamine (1-18:1, 2-18:1)  (endoplasmic reticulum membrane)
   Genes: YNL130C [Seq_936]
   Evidence: PMID 22345606

57. PE methyltransferase (1-18:1, 2-18:1), ER membrane, EC 2.1.1.17, 2.1.1.71
   S-adenosyl-L-methionine + phosphatidylethanolamine (1-18:1, 2-18:1) → H+ + S-adenosyl-L-homocysteine + phosphatidyl-N-methylethanolamine (1-18:1, 2-18:1)  (endoplasmic reticulum membrane)
   Genes: YGR157W [Seq_1775] or YJR073C [Seq_2713]
   Evidence: PMID 22345606

58. phosphatidyl-N-methylethanolamine methyltransferase (1-18:1, 2-18:1), ER membrane, EC 2.1.1.17, 2.1.1.71
   S-adenosyl-L-methionine + phosphatidyl-N-methylethanolamine (1-18:1, 2-18:1) → H+ + S-adenosyl-L-homocysteine + phosphatidyl-N,N-dimethylethanolamine (1-18:1, 2-18:1)  (endoplasmic reticulum membrane)
   Genes: YJR073C [Seq_2713]
   Evidence: PMID 22345606

59. phosphatidyl-N,N-dimethylethanolamine methyltransferase (1-18:1, 2-18:1), ER membrane, EC 2.1.1.17, 2.1.1.71
   S-adenosyl-L-methionine + phosphatidyl-N,N-dimethylethanolamine (1-18:1, 2-18:1) → H+ + S-adenosyl-L-homocysteine + phosphatidylcholine (1-18:1, 2-18:1)  (endoplasmic reticulum membrane)
   Genes: YJR073C [Seq_2713]
   Evidence: PMID 22345606

60. PC phospholipase B (1-18:1, 2-18:1), ER membrane, EC 3.1.1.5
   H2O + phosphatidylcholine (1-18:1, 2-18:1) → H+ + oleate + 1-acylglycerophosphocholine (18:1)  (endoplasmic reticulum membrane)
   Genes: YML059C [Seq_1451]
   Evidence: PMID 22345606

61. LPC phospholipase B (18:1), ER membrane, EC 3.1.1.5
   H2O + 1-acylglycerophosphocholine (18:1) → H+ + oleate + sn-glycero-3-phosphocholine  (endoplasmic reticulum membrane)
   Genes: YML059C [Seq_1451]
   Evidence: PMID 22345606

62. cholinephosphotransferase (1-18:1, 2-18:1), ER membrane, EC 2.7.8.1, 2.7.8.2
   diglyceride (1-18:1, 2-18:1) + CDP-choline → H+ + CMP + phosphatidylcholine (1-18:1, 2-18:1)  (endoplasmic reticulum membrane)
   Genes: YNL130C [Seq_936]
   Evidence: PMID 22345606

63. dihydroxyacetone phosphate acyltransferase (16:0), ER membrane, EC 2.3.1.15, 2.3.1.42
   palmitoyl-CoA + dihydroxyacetone phosphate → CoA + acylglycerone phosphate (16:0)  (endoplasmic reticulum membrane)
   Genes: YBL011W [Seq_3336] or YBL011W [Seq_4643]
   Evidence: PMID 22345606

64. acyl dhap reductase (16:0), ER membrane, EC 1.1.1.101
   H+ + NADPH + acylglycerone phosphate (16:0) → NADP(+) + 1-acyl-sn-glycerol 3-phosphate (16:0)  (endoplasmic reticulum membrane)
   Genes: YIL124W [Seq_4530]
   Evidence: PMID 22345606

65. dihydroxyacetone phosphate acyltransferase (16:1), ER membrane, EC 2.3.1.15, 2.3.1.42
   palmitoleoyl-CoA(4-) + dihydroxyacetone phosphate → CoA + acylglycerone phosphate (16:1)  (endoplasmic reticulum membrane)
   Genes: YBL011W [Seq_3336] or YBL011W [Seq_4643]
   Evidence: PMID 22345606

66. acyl dhap reductase (16:1), ER membrane, EC 1.1.1.101
   H+ + NADPH + acylglycerone phosphate (16:1) → NADP(+) + 1-acyl-sn-glycerol 3-phosphate (16:1)  (endoplasmic reticulum membrane)
   Genes: YIL124W [Seq_4530]
   Evidence: PMID 22345606

67. dihydroxyacetone phosphate acyltransferase (18:0), ER membrane, EC 2.3.1.15, 2.3.1.42
   stearoyl-CoA + dihydroxyacetone phosphate → CoA + acylglycerone phosphate (18:0)  (endoplasmic reticulum membrane)
   Genes: YBL011W [Seq_3336] or YBL011W [Seq_4643]
   Evidence: PMID 22345606

68. acyl dhap reductase (18:0), ER membrane, EC 1.1.1.101
   H+ + NADPH + acylglycerone phosphate (18:0) → NADP(+) + 1-acyl-sn-glycerol 3-phosphate (18:0)  (endoplasmic reticulum membrane)
   Genes: YIL124W [Seq_4530]
   Evidence: PMID 22345606

69. dihydroxyacetone phosphate acyltransferase (18:1), ER membrane, EC 2.3.1.15, 2.3.1.42
   oleoyl-CoA + dihydroxyacetone phosphate → CoA + acylglycerone phosphate (18:1)  (endoplasmic reticulum membrane)
   Genes: YBL011W [Seq_3336] or YBL011W [Seq_4643]
   Evidence: PMID 22345606

70. acyl dhap reductase (18:1), ER membrane, EC 1.1.1.101
   H+ + NADPH + acylglycerone phosphate (18:1) → NADP(+) + 1-acyl-sn-glycerol 3-phosphate (18:1)  (endoplasmic reticulum membrane)
   Genes: YIL124W [Seq_4530]
   Evidence: PMID 22345606

71. glycerol-3-phosphate acyltransferase (16:0), lipid particle, EC 2.3.1.15, 2.3.1.42
   glycerol 3-phosphate + palmitoyl-CoA → CoA + 1-acyl-sn-glycerol 3-phosphate (16:0)  (lipid particle)
   Genes: YBL011W [Seq_3336] or YBL011W [Seq_4643]
   Evidence: PMID 22345606

72. 1-acyl-sn-glycerol-3-phosphate acyltransferase (1-16:0, 2-18:1), lipid particle, EC 2.3.1.51, 3.1.1.3
   oleoyl-CoA + 1-acyl-sn-glycerol 3-phosphate (16:0) → CoA + phosphatidate (1-16:0, 2-18:1)  (lipid particle)
   Genes: YDL052C [Seq_465] or YKR089C [Seq_2377]
   Evidence: PMID 22345606

73. glycerol-3-phosphate acyltransferase (16:1), lipid particle, EC 2.3.1.15, 2.3.1.42
   glycerol 3-phosphate + palmitoleoyl-CoA(4-) → CoA + 1-acyl-sn-glycerol 3-phosphate (16:1)  (lipid particle)
   Genes: YBL011W [Seq_3336] or YBL011W [Seq_4643]
   Evidence: PMID 22345606

74. 1-acyl-sn-glycerol-3-phosphate acyltransferase (1-16:1, 2-18:1), lipid particle, EC 2.3.1.51, 3.1.1.3
   oleoyl-CoA + 1-acyl-sn-glycerol 3-phosphate (16:1) → CoA + phosphatidate (1-16:1, 2-18:1)  (lipid particle)
   Genes: YDL052C [Seq_465] or YKR089C [Seq_2377]
   Evidence: PMID 22345606

75. glycerol-3-phosphate acyltransferase (18:0), lipid particle, EC 2.3.1.15, 2.3.1.42
   glycerol 3-phosphate + stearoyl-CoA → CoA + 1-acyl-sn-glycerol 3-phosphate (18:0)  (lipid particle)
   Genes: YBL011W [Seq_3336] or YBL011W [Seq_4643]
   Evidence: PMID 22345606

76. 1-acyl-sn-glycerol-3-phosphate acyltransferase (1-18:0, 2-18:1), lipid particle, EC 2.3.1.51, 3.1.1.3
   oleoyl-CoA + 1-acyl-sn-glycerol 3-phosphate (18:0) → CoA + phosphatidate (1-18:0, 2-18:1)  (lipid particle)
   Genes: YDL052C [Seq_465] or YKR089C [Seq_2377]
   Evidence: PMID 22345606

77. glycerol-3-phosphate acyltransferase (18:1), lipid particle, EC 2.3.1.15, 2.3.1.42
   glycerol 3-phosphate + oleoyl-CoA → CoA + 1-acyl-sn-glycerol 3-phosphate (18:1)  (lipid particle)
   Genes: YBL011W [Seq_3336] or YBL011W [Seq_4643]
   Evidence: PMID 22345606

78. 1-acyl-sn-glycerol-3-phosphate acyltransferase (1-18:1, 2-18:1), lipid particle, EC 2.3.1.51, 3.1.1.3
   oleoyl-CoA + 1-acyl-sn-glycerol 3-phosphate (18:1) → CoA + phosphatidate (1-18:1, 2-18:1)  (lipid particle)
   Genes: YDL052C [Seq_465] or YKR089C [Seq_2377]
   Evidence: PMID 22345606

79. dihydroxyacetone phosphate acyltransferase (16:0), lipid particle, EC 2.3.1.15, 2.3.1.42
   dihydroxyacetone phosphate + palmitoyl-CoA → CoA + acylglycerone phosphate (16:0)  (lipid particle)
   Genes: YBL011W [Seq_3336] or YBL011W [Seq_4643]
   Evidence: PMID 22345606

80. acyl dhap reductase (16:0), lipid particle, EC 1.1.1.101
   H+ + acylglycerone phosphate (16:0) + NADPH → 1-acyl-sn-glycerol 3-phosphate (16:0) + NADP(+)  (lipid particle)
   Genes: YIL124W [Seq_4530]
   Evidence: PMID 22345606

81. dihydroxyacetone phosphate acyltransferase (16:1), lipid particle, EC 2.3.1.15, 2.3.1.42
   dihydroxyacetone phosphate + palmitoleoyl-CoA(4-) → CoA + acylglycerone phosphate (16:1)  (lipid particle)
   Genes: YBL011W [Seq_3336] or YBL011W [Seq_4643]
   Evidence: PMID 22345606

82. acyl dhap reductase (16:1), lipid particle, EC 1.1.1.101
   H+ + acylglycerone phosphate (16:1) + NADPH → 1-acyl-sn-glycerol 3-phosphate (16:1) + NADP(+)  (lipid particle)
   Genes: YIL124W [Seq_4530]
   Evidence: PMID 22345606

83. dihydroxyacetone phosphate acyltransferase (18:0), lipid particle, EC 2.3.1.15, 2.3.1.42
   dihydroxyacetone phosphate + stearoyl-CoA → CoA + acylglycerone phosphate (18:0)  (lipid particle)
   Genes: YBL011W [Seq_3336] or YBL011W [Seq_4643]
   Evidence: PMID 22345606

84. acyl dhap reductase (18:0), lipid particle, EC 1.1.1.101
   H+ + acylglycerone phosphate (18:0) + NADPH → 1-acyl-sn-glycerol 3-phosphate (18:0) + NADP(+)  (lipid particle)
   Genes: YIL124W [Seq_4530]
   Evidence: PMID 22345606

85. dihydroxyacetone phosphate acyltransferase (18:1), lipid particle, EC 2.3.1.15, 2.3.1.42
   dihydroxyacetone phosphate + oleoyl-CoA → CoA + acylglycerone phosphate (18:1)  (lipid particle)
   Genes: YBL011W [Seq_3336] or YBL011W [Seq_4643]
   Evidence: PMID 22345606

86. acyl dhap reductase (18:1), lipid particle, EC 1.1.1.101
   H+ + acylglycerone phosphate (18:1) + NADPH → 1-acyl-sn-glycerol 3-phosphate (18:1) + NADP(+)  (lipid particle)
   Genes: YIL124W [Seq_4530]
   Evidence: PMID 22345606

87. CDP-diacylglycerol synthase (1-16:0, 2-16:1), mitochondrial membrane, EC 2.7.7.41
   phosphatidate (1-16:0, 2-16:1) + CTP + H+ ⇌ diphosphate + CDP-diacylglycerol (1-16:0, 2-16:1)  (mitochondrial membrane)
   Genes: YBR029C [Seq_2170]
   Evidence: PMID 22345606

88. phosphatidylglycerolphosphate synthase (1-16:0, 2-16:1), mitochondrial membrane, EC 2.7.8.5
   CDP-diacylglycerol (1-16:0, 2-16:1) + glycerol 3-phosphate → H+ + CMP + 3-(3-sn-phosphatidyl)-sn-glycerol 1-phosphate (1-16:0, 2-16:1)  (mitochondrial membrane)
   Genes: YCL004W [Seq_2428]
   Evidence: PMID 22345606

89. PGP phosphatase (1-16:0, 2-16:1), mitochondrial membrane, EC 3.1.3.27
   3-(3-sn-phosphatidyl)-sn-glycerol 1-phosphate (1-16:0, 2-16:1) + H2O → phosphatidylglycerol (1-16:0, 2-16:1) + phosphate  (mitochondrial membrane)
   Genes: YHR100C [Seq_2023]
   Evidence: PMID 22345606

90. CL synthase (1-16:0, 2-16:1, 3-16:0, 4-16:1), mitochondrial membrane, EC 2.7.8.41
   CDP-diacylglycerol (1-16:0, 2-16:1) + phosphatidylglycerol (1-16:0, 2-16:1) → H+ + CMP + cardiolipin (1-16:0, 2-16:1, 3-16:0, 4-16:1)  (mitochondrial membrane)
   Genes: YDL142C [Seq_1084]
   Evidence: PMID 22345606

91. CL (1-16:0, 2-16:1, 3-16:0, 4-16:1) phospholipase (1-position), mitochondrial membrane, EC 3.5.1.-
   H2O + cardiolipin (1-16:0, 2-16:1, 3-16:0, 4-16:1) → H+ + monolysocardiolipin (2-16:1, 3-16:0, 4-16:1) + palmitate  (mitochondrial membrane)
   Genes: YGR110W [Seq_3386]
   Evidence: PMID 22345606

92. MLCL (2-16:1, 3-16:0, 4-16:1):PC (1-16:0, 2-16:1) acyltransferase, mitochondrial membrane, EC 2.3.1.23
   monolysocardiolipin (2-16:1, 3-16:0, 4-16:1) + phosphatidylcholine (1-16:0, 2-16:1) ⇌ cardiolipin (1-16:1, 2-16:1, 3-16:0, 4-16:1) + 1-acylglycerophosphocholine (16:0)  (mitochondrial membrane)
   Genes: YPR140W [Seq_5514]
   Evidence: PMID 22345606

93. CL (1-16:1, 2-16:1, 3-16:0, 4-16:1) phospholipase (3-position), mitochondrial membrane, EC 3.5.1.-
   H2O + cardiolipin (1-16:1, 2-16:1, 3-16:0, 4-16:1) → H+ + palmitate + monolysocardiolipin (1-16:1, 2-16:1, 4-16:1)  (mitochondrial membrane)
   Genes: YGR110W [Seq_3386]
   Evidence: PMID 22345606

94. MLCL (1-16:1, 2-16:1, 4-16:1):PC (1-16:0, 2-16:1) acyltransferase, mitochondrial membrane, EC 2.3.1.23
   monolysocardiolipin (1-16:1, 2-16:1, 4-16:1) + phosphatidylcholine (1-16:0, 2-16:1) ⇌ cardiolipin (1-16:1, 2-16:1, 3-16:1, 4-16:1) + 1-acylglycerophosphocholine (16:0)  (mitochondrial membrane)
   Genes: YPR140W [Seq_5514]
   Evidence: PMID 22345606

95. MLCL (2-16:1, 3-16:1, 4-16:1):PC (1-16:0, 2-16:1) acyltransferase, mitochondrial membrane, EC 2.3.1.23
   monolysocardiolipin (2-16:1, 3-16:1, 4-16:1) + phosphatidylcholine (1-16:0, 2-16:1) ⇌ cardiolipin (1-16:1, 2-16:1, 3-16:1, 4-16:1) + 1-acylglycerophosphocholine (16:0)  (mitochondrial membrane)
   Genes: YPR140W [Seq_5514]
   Evidence: PMID 22345606

96. MLCL (2-16:1, 3-16:1, 4-16:1):PC (1-16:1, 2-16:1) acyltransferase, mitochondrial membrane, EC 2.3.1.23
   monolysocardiolipin (2-16:1, 3-16:1, 4-16:1) + phosphatidylcholine (1-16:1, 2-16:1) ⇌ cardiolipin (1-16:1, 2-16:1, 3-16:1, 4-16:1) + 1-acylglycerophosphocholine (16:1)  (mitochondrial membrane)
   Genes: YPR140W [Seq_5514]
   Evidence: PMID 22345606

97. MLCL (2-16:1, 3-16:1, 4-16:1):PC (1-18:0, 2-16:1) acyltransferase, mitochondrial membrane, EC 2.3.1.23
   monolysocardiolipin (2-16:1, 3-16:1, 4-16:1) + phosphatidylcholine (1-18:0, 2-16:1) ⇌ cardiolipin (1-16:1, 2-16:1, 3-16:1, 4-16:1) + 1-acylglycerophosphocholine (18:0)  (mitochondrial membrane)
   Genes: YPR140W [Seq_5514]
   Evidence: PMID 22345606

98. MLCL (2-16:1, 3-16:1, 4-16:1):PC (1-18:1, 2-16:1) acyltransferase, mitochondrial membrane, EC 2.3.1.23
   monolysocardiolipin (2-16:1, 3-16:1, 4-16:1) + phosphatidylcholine (1-18:1, 2-16:1) ⇌ cardiolipin (1-16:1, 2-16:1, 3-16:1, 4-16:1) + 1-acylglycerophosphocholine (18:1)  (mitochondrial membrane)
   Genes: YPR140W [Seq_5514]
   Evidence: PMID 22345606

99. MLCL (1-16:1, 2-16:1, 4-16:1):PC (1-16:1, 2-16:1) acyltransferase, mitochondrial membrane, EC 2.3.1.23
   monolysocardiolipin (1-16:1, 2-16:1, 4-16:1) + phosphatidylcholine (1-16:1, 2-16:1) ⇌ cardiolipin (1-16:1, 2-16:1, 3-16:1, 4-16:1) + 1-acylglycerophosphocholine (16:1)  (mitochondrial membrane)
   Genes: YPR140W [Seq_5514]
   Evidence: PMID 22345606

100. MLCL (1-16:1, 2-16:1, 4-16:1):PC (1-18:0, 2-16:1) acyltransferase, mitochondrial membrane, EC 2.3.1.23
   monolysocardiolipin (1-16:1, 2-16:1, 4-16:1) + phosphatidylcholine (1-18:0, 2-16:1) ⇌ cardiolipin (1-16:1, 2-16:1, 3-16:1, 4-16:1) + 1-acylglycerophosphocholine (18:0)  (mitochondrial membrane)
   Genes: YPR140W [Seq_5514]
   Evidence: PMID 22345606

101. MLCL (1-16:1, 2-16:1, 4-16:1):PC (1-18:1, 2-16:1) acyltransferase, mitochondrial membrane, EC 2.3.1.23
   monolysocardiolipin (1-16:1, 2-16:1, 4-16:1) + phosphatidylcholine (1-18:1, 2-16:1) ⇌ cardiolipin (1-16:1, 2-16:1, 3-16:1, 4-16:1) + 1-acylglycerophosphocholine (18:1)  (mitochondrial membrane)
   Genes: YPR140W [Seq_5514]
   Evidence: PMID 22345606

102. MLCL (2-16:1, 3-16:0, 4-16:1):PC (1-18:1, 2-16:1) acyltransferase, mitochondrial membrane, EC 2.3.1.23
   monolysocardiolipin (2-16:1, 3-16:0, 4-16:1) + phosphatidylcholine (1-18:1, 2-16:1) ⇌ cardiolipin (1-16:1, 2-16:1, 3-16:0, 4-16:1) + 1-acylglycerophosphocholine (18:1)  (mitochondrial membrane)
   Genes: YPR140W [Seq_5514]
   Evidence: PMID 22345606

103. MLCL (2-16:1, 3-16:0, 4-16:1):PC (1-16:1, 2-16:1) acyltransferase, mitochondrial membrane, EC 2.3.1.23
   monolysocardiolipin (2-16:1, 3-16:0, 4-16:1) + phosphatidylcholine (1-16:1, 2-16:1) ⇌ cardiolipin (1-16:1, 2-16:1, 3-16:0, 4-16:1) + 1-acylglycerophosphocholine (16:1)  (mitochondrial membrane)
   Genes: YPR140W [Seq_5514]
   Evidence: PMID 22345606

104. MLCL (2-16:1, 3-16:0, 4-16:1):PC (1-18:0, 2-16:1) acyltransferase, mitochondrial membrane, EC 2.3.1.23
   monolysocardiolipin (2-16:1, 3-16:0, 4-16:1) + phosphatidylcholine (1-18:0, 2-16:1) ⇌ cardiolipin (1-16:1, 2-16:1, 3-16:0, 4-16:1) + 1-acylglycerophosphocholine (18:0)  (mitochondrial membrane)
   Genes: YPR140W [Seq_5514]
   Evidence: PMID 22345606

105. MLCL (2-16:1, 3-16:0, 4-16:1):PC (1-18:0, 2-18:1) acyltransferase, mitochondrial membrane, EC 2.3.1.23
   monolysocardiolipin (2-16:1, 3-16:0, 4-16:1) + phosphatidylcholine (1-18:0, 2-18:1) ⇌ cardiolipin (1-18:1, 2-16:1, 3-16:0, 4-16:1) + 1-acylglycerophosphocholine (18:0)  (mitochondrial membrane)
   Genes: YPR140W [Seq_5514]
   Evidence: PMID 22345606

106. CL (1-18:1, 2-16:1, 3-16:0, 4-16:1) phospholipase (3-position), mitochondrial membrane, EC 3.5.1.-
   H2O + cardiolipin (1-18:1, 2-16:1, 3-16:0, 4-16:1) → H+ + palmitate + monolysocardiolipin (1-18:1, 2-16:1, 4-16:1)  (mitochondrial membrane)
   Genes: YGR110W [Seq_3386]
   Evidence: PMID 22345606

107. MLCL (1-18:1, 2-16:1, 4-16:1):PC (1-16:0, 2-16:1) acyltransferase, mitochondrial membrane, EC 2.3.1.23
   monolysocardiolipin (1-18:1, 2-16:1, 4-16:1) + phosphatidylcholine (1-16:0, 2-16:1) ⇌ cardiolipin (1-18:1, 2-16:1, 3-16:1, 4-16:1) + 1-acylglycerophosphocholine (16:0)  (mitochondrial membrane)
   Genes: YPR140W [Seq_5514]
   Evidence: PMID 22345606

108. MLCL (2-16:1, 3-16:1, 4-16:1):PC (1-16:0, 2-18:1) acyltransferase, mitochondrial membrane, EC 2.3.1.23
   monolysocardiolipin (2-16:1, 3-16:1, 4-16:1) + phosphatidylcholine (1-16:0, 2-18:1) ⇌ cardiolipin (1-18:1, 2-16:1, 3-16:1, 4-16:1) + 1-acylglycerophosphocholine (16:0)  (mitochondrial membrane)
   Genes: YPR140W [Seq_5514]
   Evidence: PMID 22345606

109. MLCL (2-16:1, 3-16:1, 4-16:1):PC (1-16:1, 2-18:1) acyltransferase, mitochondrial membrane, EC 2.3.1.23
   monolysocardiolipin (2-16:1, 3-16:1, 4-16:1) + phosphatidylcholine (1-16:1, 2-18:1) ⇌ cardiolipin (1-18:1, 2-16:1, 3-16:1, 4-16:1) + 1-acylglycerophosphocholine (16:1)  (mitochondrial membrane)
   Genes: YPR140W [Seq_5514]
   Evidence: PMID 22345606

110. MLCL (2-16:1, 3-16:1, 4-16:1):PC (1-18:0, 2-18:1) acyltransferase, mitochondrial membrane, EC 2.3.1.23
   monolysocardiolipin (2-16:1, 3-16:1, 4-16:1) + phosphatidylcholine (1-18:0, 2-18:1) ⇌ cardiolipin (1-18:1, 2-16:1, 3-16:1, 4-16:1) + 1-acylglycerophosphocholine (18:0)  (mitochondrial membrane)
   Genes: YPR140W [Seq_5514]
   Evidence: PMID 22345606

111. MLCL (2-16:1, 3-16:1, 4-16:1):PC (1-18:1, 2-18:1) acyltransferase, mitochondrial membrane, EC 2.3.1.23
   monolysocardiolipin (2-16:1, 3-16:1, 4-16:1) + phosphatidylcholine (1-18:1, 2-18:1) ⇌ cardiolipin (1-18:1, 2-16:1, 3-16:1, 4-16:1) + 1-acylglycerophosphocholine (18:1)  (mitochondrial membrane)
   Genes: YPR140W [Seq_5514]
   Evidence: PMID 22345606

112. MLCL (1-18:1, 2-16:1, 4-16:1):PC (1-16:1, 2-16:1) acyltransferase, mitochondrial membrane, EC 2.3.1.23
   monolysocardiolipin (1-18:1, 2-16:1, 4-16:1) + phosphatidylcholine (1-16:1, 2-16:1) ⇌ cardiolipin (1-18:1, 2-16:1, 3-16:1, 4-16:1) + 1-acylglycerophosphocholine (16:1)  (mitochondrial membrane)
   Genes: YPR140W [Seq_5514]
   Evidence: PMID 22345606

113. MLCL (1-18:1, 2-16:1, 4-16:1):PC (1-18:0, 2-16:1) acyltransferase, mitochondrial membrane, EC 2.3.1.23
   monolysocardiolipin (1-18:1, 2-16:1, 4-16:1) + phosphatidylcholine (1-18:0, 2-16:1) ⇌ cardiolipin (1-18:1, 2-16:1, 3-16:1, 4-16:1) + 1-acylglycerophosphocholine (18:0)  (mitochondrial membrane)
   Genes: YPR140W [Seq_5514]
   Evidence: PMID 22345606

114. MLCL (1-18:1, 2-16:1, 4-16:1):PC (1-18:1, 2-16:1) acyltransferase, mitochondrial membrane, EC 2.3.1.23
   monolysocardiolipin (1-18:1, 2-16:1, 4-16:1) + phosphatidylcholine (1-18:1, 2-16:1) ⇌ cardiolipin (1-18:1, 2-16:1, 3-16:1, 4-16:1) + 1-acylglycerophosphocholine (18:1)  (mitochondrial membrane)
   Genes: YPR140W [Seq_5514]
   Evidence: PMID 22345606

115. MLCL (2-16:1, 3-16:0, 4-16:1):PC (1-18:1, 2-18:1) acyltransferase, mitochondrial membrane, EC 2.3.1.23
   monolysocardiolipin (2-16:1, 3-16:0, 4-16:1) + phosphatidylcholine (1-18:1, 2-18:1) ⇌ cardiolipin (1-18:1, 2-16:1, 3-16:0, 4-16:1) + 1-acylglycerophosphocholine (18:1)  (mitochondrial membrane)
   Genes: YPR140W [Seq_5514]
   Evidence: PMID 22345606

116. MLCL (2-16:1, 3-16:0, 4-16:1):PC (1-16:0, 2-18:1) acyltransferase, mitochondrial membrane, EC 2.3.1.23
   monolysocardiolipin (2-16:1, 3-16:0, 4-16:1) + phosphatidylcholine (1-16:0, 2-18:1) ⇌ cardiolipin (1-18:1, 2-16:1, 3-16:0, 4-16:1) + 1-acylglycerophosphocholine (16:0)  (mitochondrial membrane)
   Genes: YPR140W [Seq_5514]
   Evidence: PMID 22345606

117. MLCL (2-16:1, 3-16:0, 4-16:1):PC (1-16:1, 2-18:1) acyltransferase, mitochondrial membrane, EC 2.3.1.23
   monolysocardiolipin (2-16:1, 3-16:0, 4-16:1) + phosphatidylcholine (1-16:1, 2-18:1) ⇌ cardiolipin (1-18:1, 2-16:1, 3-16:0, 4-16:1) + 1-acylglycerophosphocholine (16:1)  (mitochondrial membrane)
   Genes: YPR140W [Seq_5514]
   Evidence: PMID 22345606

118. MLCL (2-16:1, 3-18:0, 4-16:1):PC (1-16:1, 2-16:1) acyltransferase, mitochondrial membrane, EC 2.3.1.23
   monolysocardiolipin (2-16:1, 3-18:0, 4-16:1) + phosphatidylcholine (1-16:1, 2-16:1) ⇌ cardiolipin (1-16:1, 2-16:1, 3-18:0, 4-16:1) + 1-acylglycerophosphocholine (16:1)  (mitochondrial membrane)
   Genes: YPR140W [Seq_5514]
   Evidence: PMID 22345606

119. CL (1-16:1, 2-16:1, 3-18:0, 4-16:1) phospholipase (3-position), mitochondrial membrane, EC 3.5.1.-
   H2O + cardiolipin (1-16:1, 2-16:1, 3-18:0, 4-16:1) → H+ + stearate + monolysocardiolipin (1-16:1, 2-16:1, 4-16:1)  (mitochondrial membrane)
   Genes: YGR110W [Seq_3386]
   Evidence: PMID 22345606

120. MLCL (1-16:1, 2-16:1, 4-16:1):PC (1-16:0, 2-18:1) acyltransferase, mitochondrial membrane, EC 2.3.1.23
   monolysocardiolipin (1-16:1, 2-16:1, 4-16:1) + phosphatidylcholine (1-16:0, 2-18:1) ⇌ cardiolipin (1-16:1, 2-16:1, 3-18:1, 4-16:1) + 1-acylglycerophosphocholine (16:0)  (mitochondrial membrane)
   Genes: YPR140W [Seq_5514]
   Evidence: PMID 22345606

Subsystem: Glycerophospholipid metabolism